Pathway figure: T Cell Metabolism in Infection
Paper: T Cell Metabolism in Infection. Jonas Aakre Wik, et al. Front Immunol. 2022;13:840610. PMC8964062, F1
Automatic matches of the figure's words to Homo sapiens gene names (unchecked): CD28, TSC2, RHEB, CD86, CD80, HK2, MYC, FOXO1
Automatic matches of the figure's words to Mus musculus gene names (unchecked): Cd28, Tsc2, Rheb, Cd86, Cd80, Hk2, Myc, Foxo1

Caption: T cell receptor perturbation drives metabolic reprograming. T cell activation by ligation of the TCR and CD28 cell surface marker induces metabolic reprograming through activation of protein kinases that induces calcium dependent activation of the AMPK pathway to induce synthesis of mitochondria. In addition, mTORC1 activation induces lipid synthesis and enhances lipid synthesis, glutaminolysis and glycolysis required for rapid proliferation, whereas mTORC2 induces glucose uptake and glycolysis while repressing fatty acid oxidation. Figure was created using assets from Servier Medical Art, licensed under a Creative Common Attribution 3.0 Generic License. (http://smart.servier.com/). APC, antigen presenting cell; TCR, T cell receptor; PI3K, phosphatidylinositol kinase 3; CaMK II, calcium calmodulin-dependent kinase II; AMPK, adenosine monophosphate-dependent kinase; TSC2, tuberous sclerosis complex 2; Rheb, RAS homolog enriched in the brain; LKB1, liver kinase B1; SREB, sterol regulatory element-binding proteins; HIF-1α, hypoxia-inducible factor 1 α; mTORC, Mechanistic target of rapamycin complex; GLUT1, Glucose transporter 1; FOXO1, forkhead box O1; FAO, fatty acid oxidation; HK1, hexokinase 1; PFK-1, phosphofructokinase 1.
